Pathway: hydrogen sulfide biosynthesis
Organism: Azotobacter vinelandii (strain DJ / ATCC BAA-1303)

Class: Sulfur metabolism

Sub-pathway: sulfite from sulfate
Step 1 of 3: Sulfate adenylyltransferase subunit 2, gene cysD (Avin_12970), UniProt C1DQ71, EC 2.7.7.4
  sulfate + ATP + H(+) = adenosine 5'-phosphosulfate + diphosphate [RHEA:18133]
  Function: With CysN forms the ATP sulfurylase (ATPS) that catalyzes the adenylation of sulfate producing adenosine 5'-phosphosulfate (APS) and diphosphate, the first enzymatic step in sulfur assimilation pathway. APS synthesis involves the formation of a high-energy phosphoric-sulfuric acid anhydride bond driven by GTP hydrolysis by CysN coupled to ATP hydrolysis by CysD.
  Evidence for the pathway: by sequence model
